RHEA:38071: 2-(9Z-octadecenoyl)-glycerol + hexadecanoyl-CoA = 1-hexadecanoyl-2-(9Z-octadecenoyl)-sn-glycerol + CoA

Left side:
- 2-(9Z-octadecenoyl)-glycerol [2-oleoylglycerol]: CHEBI:73990; formula C21H40O4, charge 0; SMILES CCCCCCCC/C=C\CCCCCCCC(=O)OC(CO)CO
- hexadecanoyl-CoA [palmitoyl-CoA(4−)]: CHEBI:57379; formula C37H62N7O17P3S, charge -4; SMILES CCCCCCCCCCCCCCCC(=O)SCCNC(=O)CCNC(=O)[C@H](O)C(C)(C)COP(=O)([O-])OP(=O)([O-])OC[C@H]1O[C@@H](n2cnc3c(N)ncnc32)[C@H](O)[C@@H]1OP(=O)([O-])[O-]
Right side:
- 1-hexadecanoyl-2-(9Z-octadecenoyl)-sn-glycerol [1-palmitoyl-2-oleoyl-sn-glycerol]: CHEBI:75466; formula C37H70O5, charge 0; SMILES CCCCCCCC/C=C\CCCCCCCC(=O)O[C@@H](CO)COC(=O)CCCCCCCCCCCCCCC
- CoA [coenzyme A(4−)]: CHEBI:57287; formula C21H32N7O16P3S, charge -4; SMILES CC(C)(COP(=O)([O-])OP(=O)([O-])OC[C@H]1O[C@@H](n2cnc3c(N)ncnc32)[C@H](O)[C@@H]1OP(=O)([O-])[O-])[C@@H](O)C(=O)NCCC(=O)NCCS
Reaction SMILES (left to right): CCCCCCCC/C=C\CCCCCCCC(=O)OC(CO)CO.CCCCCCCCCCCCCCCC(=O)SCCNC(=O)CCNC(=O)[C@H](O)C(C)(C)COP(=O)([O-])OP(=O)([O-])OC[C@H]1O[C@@H](N2C=NC3=C2N=CN=C3N)[C@H](O)[C@@H]1OP(=O)([O-])[O-]>>CCCCCCCC/C=C\CCCCCCCC(=O)O[C@@H](CO)COC(=O)CCCCCCCCCCCCCCC.CC(C)(COP(=O)([O-])OP(=O)([O-])OC[C@H]1O[C@@H](N2C=NC3=C2N=CN=C3N)[C@H](O)[C@@H]1OP(=O)([O-])[O-])[C@@H](O)C(=O)NCCC(=O)NCCS
Status: approved, chemically balanced.
Gene Ontology function: GO:0003846 2-acylglycerol O-acyltransferase activity
Specific form of: a 2-acylglycerol + an acyl-CoA = a 1,2-diacyl-sn-glycerol + CoA (RHEA:32947)

Enzymes curated in Swiss-Prot (17 proteins, 9 organisms):
- Homo sapiens (Human): DGAT1, Diacylglycerol O-acyltransferase 1 (O75907; physiological direction left-to-right; by similarity); AWAT2, Acyl-CoA wax alcohol acyltransferase 2 (Q6E213; physiological direction left-to-right; experimental; PMID:16106050); MOGAT3, 2-acylglycerol O-acyltransferase 3 (Q86VF5; physiological direction left-to-right; experimental; PMID:12618427); DGAT2, Diacylglycerol O-acyltransferase 2 (Q96PD7; physiological direction left-to-right; by similarity)
- Mus musculus (Mouse): Awat2, Acyl-CoA wax alcohol acyltransferase 2 (Q6E1M8; physiological direction left-to-right; by similarity); Dgat2, Diacylglycerol O-acyltransferase 2 (Q9DCV3; physiological direction left-to-right; experimental; PMID:15834126); Dgat1, Diacylglycerol O-acyltransferase 1 (Q9Z2A7; physiological direction left-to-right; experimental; PMID:15834126, PMID:16106050)
- Bos taurus (Bovine): DGAT2, Diacylglycerol O-acyltransferase 2 (Q70VZ8; physiological direction left-to-right; by similarity); DGAT1, Diacylglycerol O-acyltransferase 1 (Q8MK44; physiological direction left-to-right; by similarity)
- Chlorocebus aethiops (Green monkey) (Cercopithecus aethiops): DGAT1, Diacylglycerol O-acyltransferase 1 (Q9GMF1; physiological direction left-to-right; by similarity)
- Danio rerio (Zebrafish) (Brachydanio rerio): dgat2, Diacylglycerol O-acyltransferase 2 (Q4V9F0; physiological direction left-to-right; by similarity)
- Dictyostelium discoideum (Social amoeba): dgat2, Diacylglycerol O-acyltransferase 2 (Q54GC1; physiological direction left-to-right; by similarity); dgat1, Diacylglycerol O-acyltransferase 1 (Q55BH9; physiological direction left-to-right; by similarity)
- Rattus norvegicus (Rat): Dgat2, Diacylglycerol O-acyltransferase 2 (Q5FVP8; physiological direction left-to-right; by similarity); Dgat1, Diacylglycerol O-acyltransferase 1 (Q9ERM3; physiological direction left-to-right; by similarity)
- Xenopus laevis (African clawed frog): dgat2, Diacylglycerol O-acyltransferase 2 (Q6PAZ3; physiological direction left-to-right; by similarity)
- Xenopus tropicalis (Western clawed frog) (Silurana tropicalis): dgat2, Diacylglycerol O-acyltransferase 2 (Q6P342; physiological direction left-to-right; by similarity)

Literature: PMID:15834126, PMID:16106050, PMID:12077311
